Pathway figure: Dicarbonyl Stress in Diabetic Vascular Disease
Paper: Dicarbonyl Stress in Diabetic Vascular Disease. Bernd Stratmann. Int J Mol Sci. 2022 Jun;23(11):6186. PMC9181283, F3
Candidate Homo sapiens genes, from OCR of the figure and alias matching: DECR1, PPAT, GPAM, SARDH, SDHB, SORD, SDS, PRRT2, PRKCA, PRKCB, PRKCD, PRKCE, PRKCG, PRKCH, PRKCI, PRKCQ, PRKCZ, PRKD3, SERPINE1, TGFB1, EDN1, NOS3, ENO4

Caption: The unifying hypothesis comprises mechanisms by which glucose at each level of glycolysis contributes to the generation of late diabetic complications. Under physiological conditions, glucose is metabolised through the glycolytic pathway. Increase in intracellular glucose leads to increased flux of glucose to sorbitol via the polyol pathway, to an increase in the hexosamine pathway, to activation of protein kinase C (PKC), and to formation of advanced glycation end products (AGEs) in endothelial cells. AKR = aldose reductase, SDH = sorbitol dehydrogenase, GFAT = glutamine: fructose-6-phosphate amidotransferase, GlcNAc = N-Acetylglucosamin, DAG = diaclyglycerol, PKC = proteinkinase C, G3P = glyceraldehyd 3-phosphate, DHAP = dihydroxyacetone phosphate.
